Regulator: RPS6KB2
Type: protein
Organism: Homo sapiens
Identifier: Q9UBS0
Protein name: Ribosomal protein S6 kinase beta-2

Targets:
1. RPS6KB2 up-regulates the activity of HNRNPA1 by phosphorylation at Ser6. PMID 25324306
2. RPS6KB2 up-regulates the activity of TARBP2 by phosphorylation at Ser286, Ser283. PMID 27407113
3. RPS6KB2 down-regulates MXD1 by phosphorylation at Ser145. PMID 18451027
4. RPS6KB2 down-regulates PDCD4 by phosphorylation. PMID 18296647